beta-Cyclopiazonate (cpd01856) in ModelSEED biochemistry

formula C20H21N2O3, charge -1, mass 337.0; SMILES CC(C)=CCc1cccc2[nH]cc(C[C@@H]3NC(=O)/C(=C(/C)[O-])C3=O)c12; InChIKey HLDTVPRYVAHRIQ-BQGMYUGNSA-M

Synonyms: (1Z)-1-[(5S)-5-{[4-(3-methylbut-2-en-1-yl)-1H-indol-3-yl]methyl}-2,4-dioxopyrrolidin-3-ylidene]ethanolate; beta-Cyclopiazonic acid; beta-cyclopiazonic acid

KEGG C02899; MetaCyc BETA-CYCLOPIAZONATE; ChEBI 58067

Formed in:
- DMAPP + alpha-acetyl-gamma-(beta-indolyl)methyltetramate => PPi + beta-Cyclopiazonate (rxn41499)
Consumed in:
- beta-Cyclopiazonate + A <=> alpha-Cyclopiazonate + AH2 (rxn06580, EC 1.21.99.1)
- beta-Cyclopiazonate + Acceptor <=> alpha-Cyclopiazonate + Donor-H2 (rxn19228, EC 1.21.99.1)
- beta-Cyclopiazonate + Sulfur-Acceptors <=> 2 H+ + alpha-Cyclopiazonate + Donor-H2 (rxn48915)